[3H]LY341495
Type: synthetic organic

Targets:
mGlu2 receptor [GRM2] (antagonist; pKd 8.8; human; PMID 10530814)
mGlu3 receptor [Grm3] (agonist, full agonist; pKd 7.3; rat; PMID 10884552)
mGlu3 receptor [GRM3] (antagonist; pKd 9.1; human; PMID 10530814)
mGlu6 receptor [GRM6] (antagonist; pEC50 4.5; human; PMID 11138847)
mGlu7 receptor [GRM7] (antagonist; pKd 7.1; human; PMID 11138847)